The γ-Secretase (γ-Secretase) Family (TC 4.G.1)

Transporter Classification Database family. Class 4: Group Translocators; subclass 4.G: . 7 transport systems.

4.G.1.1.1  Presenilin 1 of the γ-secretase (GS) complex. Substrate proteins are recognized by their transmembrane domains, and nicastrin actively excludes larger substrates through steric hindrance, thus serving as a molecular gatekeeper for substrate binding and catalysis (Bolduc et al. 2015). γ-secretase interacts with the myoinositol transporter (TC#2.A.1.1.25), and this interaction regulates the activity of γ-secretase in its production of Abeta (Teranishi et al. 2015). See family description for more details. gamma-Secretase promotes membrane insertion of the human papillomavirus L2 capsid protein during viral infection (Inoue et al. 2018). Anterior pharynx-defective 1A (APH-1A) is a seven transmembrane component of gamma-secretase (GS), an aspartyl protease enzyme involved in the production of toxic amyloid-beta peptides in Alzheimer's disease patients. Cryo-EM structures of the enzyme complex revealed a central cavity in its APH-1A component, similar to water-containing cavities in G-protein coupled receptors (GPCRs). Aguayo-Ortiz and Dominguez 2019 performed molecular dynamics and umbrella sampling simulations to understand the role of the APH-1A cavity in the GS complex. APH-1A is able to store water molecules in its inner cavity and transport some of them between cell spaces. This allows the influx of extracellular cations into a central hydrophilic cavity but cannot transport them into the intracellular space. This may be an alternative APH-1A function besides its complex stabilization role (Aguayo-Ortiz and Dominguez 2019).
Example: The γ-secretin complex of Mus musculus Presenilin (Q9DCZ9) γ-secretin subunit, Nicastrin (P57716) γ-secretin subunit, Aph-1A (Q8BVF7) γ-secretin subunit, Pen-2 (Q9CQR7) [Animals]
Proteins: Aph1c (Q9DCZ9) - Putative gamma-secretase subunit APH-1C - Mus musculus (Mouse) - 7 TMS - Membrane / Multi-pass membrane protein; Ncstn (P57716) - Nicastrin - Mus musculus (Mouse) - 2 TMS - Membrane / Single-pass type I membrane protein; Aph1a (Q8BVF7) - Gamma-secretase subunit APH-1A - Mus musculus (Mouse) - 7 TMS - Endoplasmic reticulum membrane / Multi-pass membrane protein; Psenen (Q9CQR7) - Gamma-secretase subunit PEN-2 - Mus musculus (Mouse) - 2 TMS - Endoplasmic reticulum membrane / Multi-pass membrane protein
PMIDs: 16141072, 15489334, 10993067, 19468303, 19349973
Pfam: PF06105, PF05450, PF10251

4.G.1.1.2  Presenilin homologue of 238 aas and 7 TMSs
Example: Presenilin of Volvox carteri (Green alga)
Protein: D8TR61 - Putative uncharacterized protein - Volvox carteri (Green alga) - 7 TMS

4.G.1.1.3  Prresenilin of 283 aas and 7 TMSs.
Example: Presenilin of Chlorella variabilis (Green alga)
Protein: CHLNCDRAFT_145022 (E1ZDI7) - Putative uncharacterized protein - Chlorella variabilis (Green alga) - 7 TMS

4.G.1.1.4  Uncharacterized protein of 247 aas and 7 TMSs
Example: UP of Phytophthora sojae (Soybean stem and root rot agent) (Phytophthora megasperma)
Protein: G4YGT4 - Putative uncharacterized protein - Phytophthora sojae (strain P6497) (Soybean stem and root rot agent) - 7 TMS

4.G.1.1.5  Uncharacterized protein of 514 aas and 7 TMSs
Example: UP of Trypanosoma vivax
Protein: G0TWD8 - Uncharacterized protein - Trypanosoma vivax (strain Y486) - 7 TMS

4.G.1.1.6  Uncharacterized protein of 449 aas and 7 TMSs
Example: UP of Leishmania mexicana
Protein: LMXM_12_0140 (E9ANU1) - Putative uncharacterized protein - Leishmania mexicana (strain MHOM/GT/2001/U1103) - 7 TMS

4.G.1.1.7  Uncharacterized protein of 794 aas and 7 C-terminal TMSs with a large N-terminal hydrophilic domain of unknown function.
Example: UP of Thalassiosira oceanica (Marine diatom)
Protein: K0RH92 - Uncharacterized protein - Thalassiosira oceanica (Marine diatom) - 8 TMS